Ortholog: LIM and senescent cell antigen-like-containing domain protein 1/2
KEGG ortholog K23354
Symbol: LIMS1_2, PINCH1_2

Pathways
- Integrin signaling (map04518)

Diseases
- Limb-girdle muscular dystrophy (H00593)

Functional classification
- KEGG Orthology (KO) > Brite Hierarchies > Protein families: signaling and cellular processes > Domain-containing proteins not elsewhere classified
- Domain-containing proteins not elsewhere classified > LIM domain-containing proteins > PINCH family proteins

Genes in model organisms
- Homo sapiens (human): LIMS1, LIMS2
- Mus musculus (house mouse): Lims1, Lims2
- Drosophila melanogaster (fruit fly): stck
- Caenorhabditis elegans (nematode): pin-2, unc-97
- Rattus norvegicus (rat): Lims2, Lims1
- Danio rerio (zebrafish): lims2, lims1

References
- Tu Y et al. The LIM-only protein PINCH directly interacts with integrin-linked kinase and is recruited to integrin-rich sites in spreading cells. Mol Cell Biol 19:2425-34 (1999) doi:10.1128/MCB.19.3.2425
- Zhang Y et al. Characterization of PINCH-2, a new focal adhesion protein that regulates the PINCH-1-ILK interaction, cell spreading, and migration. J Biol Chem 277:38328-38 (2002) doi:10.1074/jbc.M205576200
